EC 1.1.1.267: 1-deoxy-D-xylulose-5-phosphate reductoisomerase (BRENDA) (part 5 of 7)
Reaction: 2-C-methyl-D-erythritol 4-phosphate + NADP+ = 1-deoxy-D-xylulose 5-phosphate + NADPH + H+
Storage in Arabidopsis thaliana: -20°C, purifed recombinant enzyme, 0.1 M Tris-HCl, pH 7.5, with 50 mM KCl, 10% v/v glycerol, and 10 mM DTT, 6 months, 56% remaining activity [Rohdich 2006]; -80°C, purifed recombinant enzyme, 0.1 M Tris-HCl, pH 7.5, with 50 mM KCl, 10% v/v glycerol, and 10 mM DTT, 6 months, no loss of activity [Rohdich 2006]; 4°C, purifed recombinant enzyme, 0.1 M Tris-HCl, pH 7.5, with 50 mM KCl, 10% v/v glycerol, and 10 mM DTT, 6 months, 4% remaining activity [Rohdich 2006]
Cloning in Arabidopsis thaliana: gene ispC, DNA and amino acid sequence determination and analysis, functional expression of the His-tagged enzyme in the pseudomature form without plastid-targeting sequence in recombinant Escherichia coli [Rohdich 2006]; gene ispC, expression analysis, light-dependent expression pattern, overview [Hsieh 2005]; into vector pMW118, expressed in Escherichia coli DYM1 transformant [Sando 2008]
Purification in Arabidopsis thaliana: recombinant His-tagged enzyme in the pseudomature form without plastid-targeting sequence 62fold from Escherichia coli [Rohdich 2006]
Names used in Arabidopsis thaliana: IspC [Rohdich 2006, Hsieh 2005, Lauw 2008]; 1-deoxy-D-xylulose 5-phosphate reductoisomerase [Hsieh 2005]; DOXP reductoisomerase [Hsieh 2005]; DXR [Hsieh 2005, Sando 2008, Lauw 2008, Mendoza-Poudereux 2014]; 2C-methyl-D-erythritol-4-phosphate synthase [Lauw 2008]

Protein in Yersinia pestis: dxr (Q8ZH62) [Haymond 2014, Haymond 2018]
Natural substrates and products in Yersinia pestis: 1-deoxy-D-xylulose 5-phosphate + NADPH + H+ -> 2-C-methyl-D-erythritol 4-phosphate + NADP+ [Haymond 2018]
Substrates and products in Yersinia pestis: 1-deoxy-D-xylulose 5-phosphate + NADPH + H+ -> 2-C-methyl-D-erythritol 4-phosphate + NADP+ [Haymond 2014]
Cofactors in Yersinia pestis: NADP+ [Haymond 2018]; NADPH [Haymond 2018]
Metals and ions in Yersinia pestis: Mg2+ (required) [Haymond 2018]
Inhibitors (-) in Yersinia pestis: fosmidomycin [Haymond 2014, Haymond 2018]; FR900098 [Haymond 2014]; [3-[acetyl(naphthalen-2-ylmethoxy)amino]propyl]phosphonic acid (compound binds to both the NADPH and DXP sites, while whole-cell inhibitory activity is relatively poor) [Haymond 2014]; 1,3,5-tris(4-hydroxyphenyl)-4-propyl-1H-pyrazole (i.e. PPT, lead molecule as inhibitor of IspC) [Haymond 2018]; 13-methyl-[1,3]benzodioxolo[5,6-c]-1,3-dioxolo[4,5-i]phenanthridinium chloride (i.e. sanguinarine chloride, lead molecule as inhibitor of IspC) [Haymond 2018]; 3'-[(8-cinnamoyl-5,7-dihydroxy-2,2-dimethyl-2H-1-benzopyran-6-yl)methyl]-2',4',6'-trihydroxy-5'-methylacetophenone (i.e. rottlerin, lead molecule as inhibitor of IspC) [Haymond 2018]; 3-(3,5-dibromo-4-hydroxybenzylidine-5-iodo-1,3-dihydro-indol-2-one) (i.e. GW5074, lead molecule as inhibitor of IspC) [Haymond 2018]; catechin (3.35% inhibition) [Haymond 2018]; EDTA [Haymond 2018]; the methyl erythritol phosphate (MEP) pathway represents an attractive series of targets for antibiotic design, considering each enzyme of the pathway is both essential and has no human homologues. MEP pathway inhibitors (collectively called MEPicides) are most often rationally designed on the fosmidomycin scaffold, balancing target specificity with bioavailability. Pilot scale high-throughput screening (HTS) campaign against the first and second committed steps in the pathway, catalyzed by DXP reductoisomerase (IspC) and MEP cytidylyltransferase (IspD), using compounds present in the commercially available LOPAC1280 library as well as in an in-house natural product extract library. Analysis of mechanism of inhibition, most compounds function through aggregation. The method is useful for quickly screening a chemical library, while effectively identifying false positive compounds associated with assay constraints and aggregation. Screening using Yersinia pestis strain A1122, Mycobacterium tuberculosis, and Francisella tularensis subsp. novicida strain Utah 112, overview. Inhibition is attenuated in the presence of Triton X-100 for all inhibitors except sanguinarine chloride and suramin hexasodium [Haymond 2018]; quercetin (95.17% inhibition) [Haymond 2018]; quercetin 3-beta-D-glucoside (23.75% inhibition) [Haymond 2018]; quercetin 3-D-galactoside (23.21% inhibition) [Haymond 2018]; quercitrin (21.79% inhibition) [Haymond 2018]; suramin hexasodium [Haymond 2018]
Ki in Yersinia pestis: 0.00017 mM for FR900098 (pH 7.8, 37°C) [Haymond 2014]; 0.00097 mM for fosmidomycin (pH 7.8, 37°C) [Haymond 2014]
IC50 in Yersinia pestis: 0.00023 mM for FR900098 (pH 7.8, 37°C) [Haymond 2014]; 0.00071 mM for fosmidomycin (pH 7.8, 37°C) [Haymond 2014]
KM in Yersinia pestis: 0.0127 mM for NADPH (pH 7.8, 37°C) [Haymond 2014]; 0.222 mM for 1-deoxy-D-xylulose 5-phosphate (pH 7.8, 37°C) [Haymond 2014]
kcat in Yersinia pestis: 1 s-1 for NADPH (pH 7.8, 37°C) [Haymond 2014]; 1.7 s-1 for 1-deoxy-D-xylulose 5-phosphate (pH 7.8, 37°C) [Haymond 2014]
kcat/KM in Yersinia pestis: 7.3 mM-1 s-1 for 1-deoxy-D-xylulose 5-phosphate (pH 7.8, 37°C) [Haymond 2014]
Function in Yersinia pestis: metabolism (the enzyme catalyzes the first comitted step in the methyl erythritol phosphate (MEP) pathway) [Haymond 2018]
Subunits in Yersinia pestis: x * 43100, calculated [Haymond 2014]
Molecular weight in Yersinia pestis: 43100 Da (x * 43100, calculated) [Haymond 2014]
pH optimum in Yersinia pestis: 7.8 (assay at) [Haymond 2018]
Temperature optimum in Yersinia pestis: 37 °C (assay at) [Haymond 2018]
Cloning in Yersinia pestis: expression in Escherichia coli [Haymond 2014]; gene dxr, recombinant expression of tagged enzyme in Escherichia coli strain BL21 Codon Plus (DE3)-RIL [Haymond 2018]
Purification in Yersinia pestis: recombinant tagged enzyme from Escherichia coli strain BL21 Codon Plus (DE3)-RIL by metal affinity chromatography and ultrafiltration [Haymond 2018]
Application in Yersinia pestis: drug development (the methyl erythritol phosphate (MEP) pathway represents an attractive series of targets for antibiotic design, considering each enzyme of the pathway is both essential and has no human homologues, including enzymes DXP reductoisomerase (IspC) and MEP cytidylyltransferase (IspD)) [Haymond 2018]
Names used in Yersinia pestis: IspC [Haymond 2014, Haymond 2018]; MEP synthase [Haymond 2014]; DXP reductoisomerase [Haymond 2018]; DXR [Haymond 2018]; YpIspC [Haymond 2018]

Protein in Toxoplasma gondii: studied in [Cai 2013]
Natural substrates and products in Toxoplasma gondii: 1-deoxy-D-xylulose 5-phosphate + NADPH + H+ -> 2-C-methyl-D-erythritol 4-phosphate + NADP+ [Cai 2013]
Cofactors in Toxoplasma gondii: NADPH [Cai 2013]
Metals and ions in Toxoplasma gondii: Co2+ (can partially substitute for Mg2+ or Mn2+) [Cai 2013]; Mg2+ (the enzyme essentially requires Mg2+ or Mn2+) [Cai 2013]; Mn2+ (the enzyme essentially requires Mg2+ or Mn2+) [Cai 2013]
Inhibitors (-) in Toxoplasma gondii: (pyridin-2-ylmethyl)phosphonic acid [Cai 2013]; 1-hydroxy-5-phenylpyridin-2(1H)-one [Cai 2013]; fosmidomycin (potent inhibitor but with very short half-life in plasma and low oral availability) [Cai 2013]; FR900098 [Cai 2013]; inhibitor design and synthesis, structure-activity relationship profile for the inhibition of TgDXR, overview [Cai 2013]; [(5-phenylpyridin-2-yl)methyl]phosphonic acid [Cai 2013]; [1-(3,4-dichlorophenyl)-3-[formyl(hydroxy)amino]propyl]phosphonic acid [Cai 2013]; [3-[acetyl(hydroxy)amino]-1-(3,4-dichlorophenyl)propyl]phosphonic acid [Cai 2013]; [3-[acetyl(hydroxy)amino]-1-(pyridin-3-yl)propyl]phosphonic acid [Cai 2013]; [3-[acetyl(hydroxy)amino]-1-(pyridin-4-yl)propyl]phosphonic acid [Cai 2013]; [3-[formyl(hydroxy)amino]-1-(pyridin-3-yl)propyl]phosphonic acid [Cai 2013]; [3-[formyl(hydroxy)amino]-1-(pyridin-4-yl)propyl]phosphonic acid [Cai 2013]
Ki in Toxoplasma gondii: 0.000048 mM for FR900098 (pH 7.6, 30°C, recombinant enzyme) [Cai 2013]; 0.000055 mM for [3-[formyl(hydroxy)amino]-1-(pyridin-3-yl)propyl]phosphonic acid (pH 7.6, 30°C, recombinant enzyme) [Cai 2013]; 0.000077 mM for [1-(3,4-dichlorophenyl)-3-[formyl(hydroxy)amino]propyl]phosphonic acid (pH 7.6, 30°C, recombinant enzyme) [Cai 2013]; 0.000079 mM for [3-[formyl(hydroxy)amino]-1-(pyridin-4-yl)propyl]phosphonic acid (pH 7.6, 30°C, recombinant enzyme) [Cai 2013]; 0.00009 mM for fosmidomycin (pH 7.6, 30°C, recombinant enzyme) [Cai 2013]; 0.00022 mM for [3-[acetyl(hydroxy)amino]-1-(3,4-dichlorophenyl)propyl]phosphonic acid (pH 7.6, 30°C, recombinant enzyme) [Cai 2013]; 0.00053 mM for [3-[acetyl(hydroxy)amino]-1-(pyridin-4-yl)propyl]phosphonic acid (pH 7.6, 30°C, recombinant enzyme) [Cai 2013]; 0.00097 mM for [3-[acetyl(hydroxy)amino]-1-(pyridin-3-yl)propyl]phosphonic acid (pH 7.6, 30°C, recombinant enzyme) [Cai 2013]; 0.0021 mM for [(5-phenylpyridin-2-yl)methyl]phosphonic acid (pH 7.6, 30°C, recombinant enzyme) [Cai 2013]; 0.0041 mM for (pyridin-2-ylmethyl)phosphonic acid (pH 7.6, 30°C, recombinant enzyme) [Cai 2013]; 0.0256 mM for 1-hydroxy-5-phenylpyridin-2(1H)-one (pH 7.6, 30°C, recombinant enzyme) [Cai 2013]
KM in Toxoplasma gondii: 0.0255 mM for 1-deoxy-D-xylulose 5-phosphate (pH 7.6, 30°C, recombinant enzyme) [Cai 2013]
Function in Toxoplasma gondii: physiological function (1-deoxy-D-xylulose-5-phosphate reductoisomerase in the non-mevalonate isoprene biosynthesis pathway is essential to the organism) [Cai 2013]
Subunits in Toxoplasma gondii: x * 45000, about, recombinant His6-tagged enzyme, SDS-PAGE [Cai 2013]
Molecular weight in Toxoplasma gondii: 45000 Da (x * 45000, about, recombinant His6-tagged enzyme, SDS-PAGE) [Cai 2013]
pH optimum in Toxoplasma gondii: 7.6 (assay at) [Cai 2013]
Temperature optimum in Toxoplasma gondii: 30 °C (assay at) [Cai 2013]
Cloning in Toxoplasma gondii: His6-tagged enzyme expression in Escherichia coli BL21-CodonPlus strain [Cai 2013]
Purification in Toxoplasma gondii: recombinant His6-tagged enzyme from Escherichia coli BL21-CodonPlus strain by nickel affinity chromatography [Cai 2013]
Names used in Toxoplasma gondii: 1-deoxy-D-xylulose-5-phosphate [Cai 2013]; DXR [Cai 2013]

Protein in Hevea brasiliensis: DXR (A1KXW2), P3X46_023379 (Q0GYS3) (DXR (A1KXW2): isoform DXR1; P3X46_023379 (Q0GYS3): isoform DXR2) [Seetang-Nun 2008]; HbDXR (A9ZN08) [Sando 2008]; studied in [Cordoba 2009, Yoonram 2008]
Substrates and products in Hevea brasiliensis: 1-deoxy-D-xylulose 5-phosphate + NADPH + H+ -> 2-C-methyl-D-erythritol 4-phosphate + NADP+ [Sando 2008]; 1-deoxy-D-xylulose 5-phosphate + NAD(P)H + H+ -> 2-C-methyl-D-erythritol 4-phosphate + NAD(P)+ [Cordoba 2009]; DXR has rate-limiting roles in isopentenyl diphosphate and dimethylallyl diphosphate synthesis [Cordoba 2009]
Cofactors in Hevea brasiliensis: NADPH [Sando 2008]; NAD(P)H [Cordoba 2009]; NADPH (has a highly conserved binding site for NADPH) [Yoonram 2008]
Activators (+) in Hevea brasiliensis: transcript accumulation of DXR gene is regulated by mechanical wounding and fungal elicitors. Expression of the DXR gene in rubber trees is not induced by light [Cordoba 2009]
Inhibitors (-) in Hevea brasiliensis: fosmidomycin [Yoonram 2008]
Localisation in Hevea brasiliensis: plastid (Dxr gene transformed into Arabidopsis cells is located in the chloroplasts. Hevea brasiliensis DXR may be expressed and localized in latex Frey-Wyssling plastid-like particles) [Yoonram 2008]
Source tissue in Hevea brasiliensis: flower (in mature plant, higher expression in leaf than in flower and latex) [Seetang-Nun 2008]; latex (in mature plant, higher expression in leaf than in flower and latex) [Seetang-Nun 2008]; leaf (in mature plant, high expression) [Seetang-Nun 2008]; leaf (in seedling, higher expression in stem and leaf than in root. In mature plant, higher expression in leaf than in flower and latex) [Seetang-Nun 2008]; root (in seedling, higher expression in stem and leaf than in root) [Seetang-Nun 2008]; root (in seedling, highest expression in root) [Seetang-Nun 2008]; stem (in seedling, higher expression in stem and leaf than in root) [Seetang-Nun 2008]; leaf [Sando 2008]; RIF10 and RIF1 mutants with defects in plastid RNA processing, protein accumulation, and protein degradation, accumulate higher levels of DXR [Cordoba 2009]; latex (mRNA in young latex containing tissues, inflorescence and seedling stems, are higher than those in the latex from the tree and is barely detectable in the mature leaves) [Yoonram 2008]
Variants in Hevea brasiliensis: 2-C-methyl-D-erythritol 4-phosphate pathway gene-disrupted Escherichia coli mutants. DXR is functionally active in Escherichia coli mutant DYM1 [Sando 2008]
Subunits in Hevea brasiliensis: x * 51000, SDS-PAGE [Seetang-Nun 2008]
Molecular weight in Hevea brasiliensis: 51000 Da (x * 51000, SDS-PAGE) [Seetang-Nun 2008]; 51000 Da [Sando 2008]; 50970 Da (sequence analysis) [Yoonram 2008]
pI in Hevea brasiliensis: 6.04 [Sando 2008]
Crystal structure in Hevea brasiliensis: homology modeling of structure [Seetang-Nun 2008]
Cloning in Hevea brasiliensis: into vector pMW118, expressed in Escherichia coli DYM1 transformant [Sando 2008]; T87 cells expressing GFP-fused DXR. DXR transformed into Arabidopsis cells [Yoonram 2008]
Application in Hevea brasiliensis: biotechnology (DXR plays a role in the methyl-D-erythritol 4-phosphate pathway, which is responsible for the biosynthesis of a substantial number of natural compounds of biological and biotechnological importance and is considered as a target to develop new herbicides and antimicrobial drugs) [Cordoba 2009]
Names used in Hevea brasiliensis: DXR [Sando 2008, Cordoba 2009, Yoonram 2008]; DXP reductoisomerase [Cordoba 2009, Yoonram 2008]; DXR1 [Cordoba 2009]

Protein in Plectranthus barbatus: Q6R3F4 (i.e. Plectranthus barbatus) [Engprasert 2005]
Natural substrates and products in Plectranthus barbatus: 1-deoxy-D-xylulose 5-phosphate + NADPH + H+ -> 2-C-methyl-D-erythritol 4-phosphate + NADP+ (the enzyme catalyzes the first committed step in the biosynthesis of isopentenyl diphosphate in the plastidial 2C-methyl-D-erythritol 4-phosphate pathway leading to production of forskolin, overview) [Engprasert 2005]
Substrates and products in Plectranthus barbatus: 1-deoxy-D-xylulose 5-phosphate + NAD(P)H + H+ -> 2-C-methyl-D-erythritol 4-phosphate + NAD(P)+ (NADPH is the preferred cofactor) [Engprasert 2005]
Cofactors in Plectranthus barbatus: NADH (15% of the activity with NADPH) [Engprasert 2005]; NADPH (preferred cofactor) [Engprasert 2005]
Metals and ions in Plectranthus barbatus: Ca2+ (activates, a divalent cation is required for activity, can partially substitute for Mn2+) [Engprasert 2005]; Co2+ (activates, a divalent cation is required for activity, can partially substitute for Mn2+) [Engprasert 2005]; Mg2+ (activates, a divalent cation is required for activity, can partially substitute for Mn2+) [Engprasert 2005]; Mn2+ (activates, a divalent cation is required for activity, best cation, can partially be substituted by other divalent cations) [Engprasert 2005]; no activity with Fe2+ and Cu2+ [Engprasert 2005]; Zn2+ (activates, a divalent cation is required for activity, can partially substitute for Mn2+) [Engprasert 2005]
Inhibitors (-) in Plectranthus barbatus: EDTA [Engprasert 2005]; fosmidomycin (IC50: 450 nM, recombinant enzyme, inhibition of growth and forskolin production in vivo) [Engprasert 2005]
IC50 in Plectranthus barbatus: 0.00045 mM for fosmidomycin (IC50: 450 nM, recombinant enzyme, inhibition of growth and forskolin production in vivo) [Engprasert 2005]
KM in Plectranthus barbatus: 0.0825 mM for NADPH (pH 8.0, 37°C, recombinant enzyme) [Engprasert 2005]; 0.147 mM for 1-deoxy-D-xylulose 5-phosphate (pH 8.0, 37°C, recombinant enzyme) [Engprasert 2005]
Specific activity in Plectranthus barbatus: quantitative analysis of forskolin production in plant tissues [Engprasert 2005]
Localisation in Plectranthus barbatus: chloroplast [Engprasert 2005]
Source tissue in Plectranthus barbatus: leaf (high expression level) [Engprasert 2005]; quantitative expression analysis [Engprasert 2005]; root (very low expression level) [Engprasert 2005]; stem (moderate expression level) [Engprasert 2005]
Subunits in Plectranthus barbatus: x * 54000, recombinant enzyme, SDS-PAGE [Engprasert 2005]
Molecular weight in Plectranthus barbatus: 54000 Da (x * 54000, recombinant enzyme, SDS-PAGE) [Engprasert 2005]
pH optimum in Plectranthus barbatus: 7.8-8.3 (recombinant enzyme) [Engprasert 2005]
Temperature optimum in Plectranthus barbatus: 37-45 °C (recombinant enzyme) [Engprasert 2005]
Cloning in Plectranthus barbatus: DNA and amino acid sequence determination and analysis, quantitative expression analysis, expression of the C-terminally His-tagged enzyme in Escherichia coli strain BL21(DE3) periplasmic space [Engprasert 2005]
Purification in Plectranthus barbatus: recombinant C-terminally His-tagged enzyme 8.7fold from Escherichia coli strain BL21(DE3) by nickel affinity chromatography, ultracentrifugation and dialysis, followed by anion exchange and hydroxylapatite chromatography, affinity chromatography, and again dialysis [Engprasert 2005]
Names used in Plectranthus barbatus: DXR [Engprasert 2005]

Protein in Francisella tularensis subsp. novicida: dxr (A0Q7Y5) [Haymond 2018]
Natural substrates and products in Francisella tularensis subsp. novicida: 1-deoxy-D-xylulose 5-phosphate + NADPH + H+ -> 2-C-methyl-D-erythritol 4-phosphate + NADP+ [Haymond 2018]
Cofactors in Francisella tularensis subsp. novicida: NADP+ [Haymond 2018]; NADPH [Haymond 2018]
Metals and ions in Francisella tularensis subsp. novicida: Mg2+ (required) [Haymond 2018]
Inhibitors (-) in Francisella tularensis subsp. novicida: 1,3,5-tris(4-hydroxyphenyl)-4-propyl-1H-pyrazole (i.e. PPT, lead molecule as inhibitor of IspC) [Haymond 2018]; 13-methyl-[1,3]benzodioxolo[5,6-c]-1,3-dioxolo[4,5-i]phenanthridinium chloride (i.e. sanguinarine chloride, lead molecule as inhibitor of IspC) [Haymond 2018]; 3'-[(8-cinnamoyl-5,7-dihydroxy-2,2-dimethyl-2H-1-benzopyran-6-yl)methyl]-2',4',6'-trihydroxy-5'-methylacetophenone (i.e. rottlerin, lead molecule as inhibitor of IspC) [Haymond 2018]; 3-(3,5-dibromo-4-hydroxybenzylidine-5-iodo-1,3-dihydro-indol-2-one) (i.e. GW5074, lead molecule as inhibitor of IspC) [Haymond 2018]; catechin [Haymond 2018]; EDTA [Haymond 2018]; fosmidomycin [Haymond 2018]; the methyl erythritol phosphate (MEP) pathway represents an attractive series of targets for antibiotic design, considering each enzyme of the pathway is both essential and has no human homologues. MEP pathway inhibitors (collectively called MEPicides) are most often rationally designed on the fosmidomycin scaffold, balancing target specificity with bioavailability. Pilot scale high-throughput screening (HTS) campaign against the first and second committed steps in the pathway, catalyzed by DXP reductoisomerase (IspC) and MEP cytidylyltransferase (IspD), using compounds present in the commercially available LOPAC1280 library as well as in an in-house natural product extract library. Analysis of mechanism of inhibition, most compounds function through aggregation. The method is useful for quickly screening a chemical library, while effectively identifying false positive compounds associated with assay constraints and aggregation. Screening using Yersinia pestis subsp. A1122, Mycobacterium tuberculosis, and Francisella tularensis subsp. novicida strain Utah 112, overview. Inhibition is attenuated in the presence of Triton X-100 for all inhibitors except sanguinarine chloride and suramin hexasodium [Haymond 2018]; quercetin [Haymond 2018]; quercetin 3-beta-D-glucoside [Haymond 2018]; quercetin 3-D-galactoside [Haymond 2018]; quercitrin [Haymond 2018]; suramin hexasodium [Haymond 2018]
Function in Francisella tularensis subsp. novicida: metabolism (the enzyme catalyzes the first comitted step in the methyl erythritol phosphate (MEP) pathway) [Haymond 2018]
pH optimum in Francisella tularensis subsp. novicida: 7.8 (assay at) [Haymond 2018]
Temperature optimum in Francisella tularensis subsp. novicida: 37 °C (assay at) [Haymond 2018]
Cloning in Francisella tularensis subsp. novicida: gene dxr, recombinant expression of tagged enzyme in Escherichia coli strain BL21 Codon Plus (DE3)-RIL [Haymond 2018]
Purification in Francisella tularensis subsp. novicida: recombinant tagged enzyme from Escherichia coli strain BL21 Codon Plus (DE3)-RIL by metal affinity chromatography and ultrafiltration [Haymond 2018]
Application in Francisella tularensis subsp. novicida: drug development (the methyl erythritol phosphate (MEP) pathway represents an attractive series of targets for antibiotic design, considering each enzyme of the pathway is both essential and has no human homologues, including enzymes DXP reductoisomerase (IspC) and MEP cytidylyltransferase (IspD)) [Haymond 2018]
Names used in Francisella tularensis subsp. novicida: DXP reductoisomerase [Haymond 2018]; DXR [Haymond 2018]; FtIspC [Haymond 2018]; IspC [Haymond 2018]

Protein in Mycolicibacterium smegmatis: dxr (A0QVH7) [Munier 2017]
Natural substrates and products in Mycolicibacterium smegmatis: 1-deoxy-D-xylulose 5-phosphate + NADPH + H+ -> 2-C-methyl-D-erythritol 4-phosphate + NADP+ [Munier 2017]
Cofactors in Mycolicibacterium smegmatis: NADP+ [Munier 2017]; NADPH [Munier 2017]
Metals and ions in Mycolicibacterium smegmatis: Mg2+ (required) [Munier 2017]
Inhibitors (-) in Mycolicibacterium smegmatis: 2-[acetyl(methyl)amino]ethyl phosphate [Munier 2017]; 3-(hydroxyamino)-3-oxopropyl phosphate [Munier 2017]; 3-[hydroxy(methyl)amino]-3-oxopropyl phosphate [Munier 2017]; fosfoxacin [Munier 2017]; fosmidomycin (a naturally occurring retrohydroxamate phosphonic acid. DXR-NADPH-fosmidomycin complex crystal structure analysis, the phosphonate group of the inhibitor is located in the phosphate binding cleft of the substrate DXP and is bound in a similar fashion as the phosphate group) [Munier 2017]; FR-900098 (a naturally occurring retrohydroxamate phosphonic acid, isolated from the filtrate of a Pseudomonas fluorescens PK-52 culture) [Munier 2017]; hydroxamate analogues of fosfoxacin, the phosphate homologue of fosmidomycin, as inhibitors of DXR, synthesis and activities, overview [Munier 2017]; [4-(hydroxyamino)-4-oxobutyl]phosphonic acid [Munier 2017]; [4-[hydroxy(methyl)amino]-4-oxobutyl]phosphonic acid [Munier 2017]
IC50 in Mycolicibacterium smegmatis: 0.000233 mM for 3-[hydroxy(methyl)amino]-3-oxopropyl phosphate (pH 7.5, 37°C, recombinant His-tagged enzyme) [Munier 2017]; 0.000279 mM for 2-[acetyl(methyl)amino]ethyl phosphate (pH 7.5, 37°C, recombinant His-tagged enzyme) [Munier 2017]; 0.00032 mM for FR-900098 (pH 7.5, 37°C, recombinant His-tagged enzyme) [Munier 2017]; 0.00041 mM for [4-[hydroxy(methyl)amino]-4-oxobutyl]phosphonic acid (pH 7.5, 37°C, recombinant His-tagged enzyme) [Munier 2017]; 0.00051 mM for fosmidomycin (pH 7.5, 37°C, recombinant His-tagged enzyme) [Munier 2017]; 0.00148 mM for [4-(hydroxyamino)-4-oxobutyl]phosphonic acid (pH 7.5, 37°C, recombinant His-tagged enzyme) [Munier 2017]; 0.0021 mM for fosfoxacin (pH 7.5, 37°C, recombinant His-tagged enzyme) [Munier 2017]; 0.0092 mM for 3-(hydroxyamino)-3-oxopropyl phosphate (pH 7.5, 37°C, recombinant His-tagged enzyme) [Munier 2017]
Function in Mycolicibacterium smegmatis: physiological function (in many pathogenic bacteria, the enzymes of the 2-C-methyl-D-erythrirol 4-phosphate (MEP) pathway are involved in the biosynthesis of isopentenyl diphosphate and dimethylallyl diphosphate, the two universal and essential units for the biosynthesis of isoprenoids. The enzyme 1-deoxyxylulose 5-phosphate reductoisomerase (DXR) that catalyzes the transformation of 1-deoxy-D-xylulose 5-phosphate (DXP) to 2-C-methyl-D-erythritol 4-phosphate (MEP) via an isomerization and a NADPH-dependent reduction reaction) [Munier 2017]
pH optimum in Mycolicibacterium smegmatis: 7.5 (assay at) [Munier 2017]
Temperature optimum in Mycolicibacterium smegmatis: 37 °C (assay at) [Munier 2017]
Application in Mycolicibacterium smegmatis: drug development (the enzyme from Mycobacterium smegmatis is a valuable target for the development of antimicrobial compounds) [Munier 2017]
Names used in Mycolicibacterium smegmatis: 1-deoxyxylulose 5-phosphate reductoisomerase [Munier 2017]; DXR [Munier 2017]

Protein in Thermotoga maritima: dxr (Q9WZZ1) [Takenoya 2010]
Substrates and products in Thermotoga maritima: 1-deoxy-D-xylulose 5-phosphate + NADPH + H+ -> 2-C-methyl-D-erythritol 4-phosphate + NADP+ [Takenoya 2010]
Metals and ions in Thermotoga maritima: Mg2+ (Mg2+ is prefered over Mn2+) [Takenoya 2010]; Mn2+ (Mg2+ is prefered over Mn2+) [Takenoya 2010]; divalent cation is required [Takenoya 2010]
Inhibitors (-) in Thermotoga maritima: fosmidomycin [Takenoya 2010]
IC50 in Thermotoga maritima: 93 mM for fosmidomycin (pH 7.5, 50°C) [Takenoya 2010]; 107 mM for fosmidomycin (pH 7.5, 85°C) [Takenoya 2010]
KM in Thermotoga maritima: 0.0028 mM for NADPH (pH 7.5, 50°C) [Takenoya 2010]; 0.0105 mM for NADPH (pH 7.5, 85°C) [Takenoya 2010]; 0.04 mM for 1-deoxy-D-xylulose 5-phosphate (pH 7.5, 50°C) [Takenoya 2010]; 0.11 mM for 1-deoxy-D-xylulose 5-phosphate (pH 7.5, 85°C) [Takenoya 2010]
kcat in Thermotoga maritima: 0.29 s-1 for NADPH (pH 7.5, 50°C) [Takenoya 2010]; 5.5 s-1 for NADPH (pH 7.5, 85°C) [Takenoya 2010]
kcat/KM in Thermotoga maritima: 7.5 mM-1 s-1 for 1-deoxy-D-xylulose 5-phosphate (pH 7.5, 50°C) [Takenoya 2010]; 50 mM-1 s-1 for 1-deoxy-D-xylulose 5-phosphate (pH 7.5, 85°C) [Takenoya 2010]
Specific activity in Thermotoga maritima: 3 µmol/min/mg (presence of Mn2+, 50°C, pH 7.5) [Takenoya 2010]; 5 µmol/min/mg (presence of Mg2+, 50°C, pH 7.5) [Takenoya 2010]
Temperature optimum in Thermotoga maritima: 70 °C (optimum in presence of Mn2+) [Takenoya 2010]; 85 °C (or above, optimum in presence of Mg2+) [Takenoya 2010]
Thermal stability in Thermotoga maritima: 30 °C (almost complete loss of activity below) [Takenoya 2010]
Crystal structure in Thermotoga maritima: in complex with NADPH and Mg2+, and in complex with fosmidomycin, NADPH and Mg2+, both to 2.0 A resolution [Takenoya 2010]
Cloning in Thermotoga maritima: expression in Escherichia coli [Takenoya 2010]

Protein in Santalum album: from 7-year-old trees grown in South China Botanical Garden (SCBG), in Guangzhou, China, under natural conditions [Zhang 2021]
Natural substrates and products in Santalum album: 1-deoxy-D-xylulose 5-phosphate + NADPH + H+ -> 2-C-methyl-D-erythritol 4-phosphate + NADP+ [Zhang 2021]
Cofactors in Santalum album: NADP+ [Zhang 2021]; NADPH [Zhang 2021]
Inhibitors (-) in Santalum album: fosmidomycin [Zhang 2021]
Function in Santalum album: malfunction (increased expression of SaDXR leads to increased contents of sandalwood sesquiterpenoids, such as alpha-santalol and beta-santalol, in the stems of young sandalwood trees) [Zhang 2021]; metabolism (1-deoxy-D-xylulose-5-phosphate reductoisomerase (DXR) is a rate-limiting enzyme that transforms 1-deoxy-D-xylulose 5-phosphate (DXP) to 2-C-methyl-D-erythritol 4-phosphate (MEP) and controls flux through the MEP pathway. Relationship between SaDXR and the biosynthesis of chlorophylls, carotenoids, and sandalwood-specific sesquiterpenoids, overview) [Zhang 2021]; physiological function (enzyme SaDXR protein may be involved in plastidial isoprenoid biosynthesis in plants) [Zhang 2021]
Expression in Santalum album: up-regulated (methyljasmonate (MeJA) and especially H2O2 induce expression of SaDXR and lead to increased contents of sandalwood sesquiterpenoids, such as alpha-santalol and beta-santalol, in the stems of young sandalwood trees) [Zhang 2021]
Localisation in Santalum album: chloroplast [Zhang 2021]; the sequence of SaDXR has no transmembrane domain but contains an N-terminal chloroplast transit peptide (cTP) [Zhang 2021]
Source tissue in Santalum album: flower [Zhang 2021]; fruit [Zhang 2021]; leaf [Zhang 2021]; expression patterns of SaDXR, overview [Zhang 2021]; root [Zhang 2021]; seedling [Zhang 2021]; stem (sapwood and heartwood) [Zhang 2021]; twig [Zhang 2021]
Variants in Santalum album: chlorophylls and carotenoids increased in 35S::SaDXR overexpression Arabidopsis thaliana lines [Zhang 2021]
Cloning in Santalum album: gene DXR, DNA and amino acid sequence determination and analysis, cloning and promoter analysis of SaDXR, overview. Recombinant transient expression of full-length SaDXR fused to YFP in mesophyll protoplasts of Arabidopsis thaliana, recombinant overexpression in Arabidopsis thaliana cell lines using the Agrobacterium tumefaciens transfection method [Zhang 2021]
Names used in Santalum album: 1-deoxy-D-xylulose 5-phosphate reductoisomerase [Zhang 2021]; SaDXR [Zhang 2021]

References:
[Rohdich 2006] Rohdich, F.; Lauw, S.; Kaiser, J.; Feicht, R.; Koehler, P.; Bacher, A.; Eisenreich, W. Isoprenoid biosynthesis in plants - 2C-methyl-D-erythritol-4-phosphate synthase (IspC protein) of Arabidopsis thaliana (2006), FEBS J., 273, 4446-4458.
[Hsieh 2005] Hsieh, M.H.; Goodman, H.M. The Arabidopsis IspH homolog is involved in the plastid nonmevalonate pathway of isoprenoid biosynthesis (2005), Plant Physiol., 138, 641-653.
[Engprasert 2005] Engprasert, S.; Taura, F.; Shoyama, Y. Molecular cloning, expression and characterization of recombinant 1-deoxy-D-xylulose-5-phosphate reductoisomerase from Coleus forskohlii Briq. (2005), Plant Sci., 169, 287-294.
[Seetang-Nun 2008] Seetang-Nun, Y.; Sharkey, T.D.; Suvachittanont, W. Molecular cloning and characterization of two cDNAs encoding 1-deoxy-d-xylulose 5-phosphate reductoisomerase from Hevea brasiliensis (2008), J. Plant Physiol., 165, 991-1002.
[Sando 2008] Sando, T.; Takeno, S.; Watanabe, N.; Okumoto, H.; Kuzuyama, T.; Yamashita, A.; Hattori, M.; Ogasawara, N.; Fukusaki, E.; Kobayashi, A. Cloning and characterization of the 2-C-methyl-D-erythritol 4-phosphate (MEP) pathway genes of a natural-rubber producing plant, Hevea brasiliensis (2008), Biosci. Biotechnol. Biochem., 72, 2903-2917.
[Lauw 2008] Lauw, S.; Illarionova, V.; Bacher, A.; Rohdich, F.; Eisenreich, W. Biosynthesis of isoprenoids: studies on the mechanism of 2C-methyl-D-erythritol-4-phosphate synthase (2008), FEBS J., 275, 4060-4073.
[Cordoba 2009] Cordoba, E.; Salmi, M.; Leon, P. Unravelling the regulatory mechanisms that modulate the MEP pathway in higher plants (2009), J. Exp. Bot., 60, 2933-2943.
[Yoonram 2008] Yoonram, K.; Takahashi, S.; Rattanapittayaporn, A.; Koyama, T.; Wititsuwannakul, D.; Wititsuwannakul, R. cDNA, from Hevea brasiliensis latex, encoding 1-deoxy-D-xylulose-5-phosphate reductoisomerase (2008), Plant Sci., 175, 694-700.
[Takenoya 2010] Takenoya, M.; Ohtaki, A.; Noguchi, K.; Endo, K.; Sasaki, Y.; Ohsawa, K.; Yajima, S.; Yohda, M. Crystal structure of 1-deoxy-d-xylulose 5-phosphate reductoisomerase from the hyperthermophile Thermotoga maritima for insights into the coordination of conformational changes and an inhibitor binding (2010), J. Struct. Biol., 170, 532-539.
[Cai 2013] Cai, G.; Deng, L.; Xue, J.; Moreno, S.N.; Striepen, B.; Song, Y. Expression, characterization and inhibition of Toxoplasma gondii 1-deoxy-D-xylulose-5-phosphate reductoisomerase (2013), Bioorg. Med. Chem. Lett., 23, 2158-2161.
[Mendoza-Poudereux 2014] Mendoza-Poudereux, I.; Munoz-Bertomeu, J.; Arrillaga, I.; Segura, J. Deoxyxylulose 5-phosphate reductoisomerase is not a rate-determining enzyme for essential oil production in spike lavender (2014), J. Plant Physiol., 171, 1564-1570.
[Haymond 2014] Haymond, A.; Johny, C.; Dowdy, T.; Schweibenz, B.; Villarroel, K.; Young, R.; Mantooth, C.J.; Patel, T.; Bases, J.; San Jose, G.; Jackson, E.R.; Dowd, C.S.; Couch, R.D. Kinetic characterization and allosteric inhibition of the Yersinia pestis 1-deoxy-D-xylulose 5-phosphate reductoisomerase (MEP synthase) (2014), PLoS ONE, 9, e106243.
[Haymond 2018] Haymond, A.; Dowdy, T.; Johny, C.; Johnson, C.; Ball, H.; Dailey, A.; Schweibenz, B.; Villarroel, K.; Young, R.; Mantooth, C.J.; Patel, T.; Bases, J.; Dowd, C.S.; Couch, R.D. A high-throughput screening campaign to identify inhibitors of DXP reductoisomerase (IspC) and MEP cytidylyltransferase (IspD) (2018), Anal. Biochem., 542, 63-75 .
[Munier 2017] Munier, M.; Tritsch, D.; Krebs, F.; Esque, J.; Hemmerlin, A.; Rohmer, M.; Stote, R.; Grosdemange-Billiard, C. Synthesis and biological evaluation of phosphate isosters of fosmidomycin and analogs as inhibitors of Escherichia coli and Mycobacterium smegmatis 1-deoxyxylulose 5-phosphate reductoisomerases (2017), Bioorg. Med. Chem., 25, 684-689 .
[Zhang 2021] Zhang, Y.; Yan, H.; Li, Y.; Xiong, Y.; Niu, M.; Zhang, X.; Teixeira da Silva, J.A.; Ma, G. Molecular cloning and functional analysis of 1-deoxy-D-xylulose 5-phosphate reductoisomerase from Santalum album (2021), Genes (Basel), 12, 626 .